Peptidoglycan biosynthesis in Thermotoga sp. RQ7
Subsystem of Gautam2020-Metabolic network of Thermotoga sp. Strain RQ7 (BioModels BIOMD0000001092), a genome-scale metabolic model of Thermotoga sp. RQ7. It holds 7 reactions and 7 genes.
The model assigns no subsystems; reactions are grouped by the KEGG pathway of their KEGG reaction, so a group may be only a fragment of its pathway.

- UDP-N-acetyl-D-glucosamine + Undecaprenyl-diphospho-N-acetylmuramoyl-L-alanyl-gamma-D-glutamyl-L-lysyl-D-alanyl-D-alanine -> H + UDP + Undecaprenyl-diphospho-N-acetylmuramoyl-(N-acetylglucosamine)-L-alanyl-gamma-D-glutamyl-L-lysyl-D-alanyl-D-alanine in the cytosol. UDP-N-acetylglucosamine-N-acetylmuramyl-(pentapeptide)pyrophosphoryl-undecaprenol N-acetylglucosamine transferase (EC 2.4.1.227), encoded by TRQ7_RS03675.
- Phosphoenolpyruvate + UDP-N-acetyl-D-glucosamine <-> Phosphate + UDP-N-acetyl-3-O-(1-carboxyvinyl)-D-glucosamine in the cytosol. UDP-N-acetylglucosamine 1-carboxyvinyltransferase (EC 2.5.1.7), encoded by TRQ7_RS04365.
- H + NADPH + UDP-N-acetyl-3-O-(1-carboxyvinyl)-D-glucosamine -> NADP + UDP-N-acetylmuramate in the cytosol. UDP-N-acetylenolpyruvoylglucosamine reductase (EC 1.3.1.98), encoded by TRQ7_RS05850.
- L-Alanine + ATP + UDP-N-acetylmuramate -> ADP + H + Phosphate + UDP-N-acetylmuramoyl-L-alanine in the cytosol. UDP-N-acetylmuramoyl-L-alanine synthetase (EC 6.3.2.8), encoded by TRQ7_RS03680.
- ATP + D-Glutamate + UDP-N-acetylmuramoyl-L-alanine -> ADP + H + Phosphate + UDP-N-acetylmuramoyl-L-alanyl-D-glutamate in the cytosol. UDP-N-acetylmuramoyl-L-alanyl-D-glutamate synthetase (EC 6.3.2.9), encoded by TRQ7_RS03665.
- ATP + L-Lysine + UDP-N-acetylmuramoyl-L-alanyl-D-glutamate -> ADP + H + Phosphate + UDP-N-acetylmuramoyl-L-alanyl-gamma-D-glutamyl-L-lysine in the cytosol. UDP-N-acetylmuramoyl-L-alanyl-D-glutamyl-L-lysine synthetase (gamma-glutamate) (EC 6.3.2.7), encoded by TRQ7_RS03650.
- 2 D-Alanine + ATP <-> ADP + D-Alanyl-D-alanine + H + Phosphate in the cytosol. D-alanine-D-alanine ligase (reversible) (EC 6.3.2.4), encoded by TRQ7_RS03540.